A KEGG ortholog group

[Reactions catalysed]
L-Tryptophan + Oxygen <=> (Indol-3-yl)acetamide + CO2 + H2O (R00679)

[Pathways]
Tryptophan metabolism (map00380)
Metabolic pathways (map01100)

[Functional classification]
Enzymes > 1. Oxidoreductases > 1.13  Acting on single donors with incorporation of molecular oxygen (oxygenases) > 1.13.12  With incorporation of one atom of oxygen (internal monooxygenases or internal mixed-function oxidases) > 1.13.12.3  this ortholog

The ortholog described above: tryptophan 2-monooxygenase
KEGG ortholog K00466
Symbol: iaaM
EC: 1.13.12.3

[Cross-references]
GO: 0050361

[References]
Yamada T et al. Nucleotide sequences of the Pseudomonas savastanoi indoleacetic acid genes show homology with Agrobacterium tumefaciens T-DNA. Proc Natl Acad Sci U S A 82:6522-6 (1985) doi:10.1073/pnas.82.19.6522
